JAI-51
Homo sapiens, Comparative Toxicogenomics Database, MeSH C545474

JAI-51 results in increased activity of protein:
- CASP3, CASP8, CASP9 (PMID 24134853)

JAI-51 results in increased expression of protein:
- CCNB1, CDK1, FAS (PMID 24134853)

JAI-51 results in decreased activity of protein:
- CAT, GPX1 (PMID 24134853)

JAI-51 results in increased expression of mRNA:
- CAT, GPX1 (PMID 24134853)

JAI-51 results in decreased expression of protein:
- MKI67, TFRC (PMID 24134853)

Effects on cell and tissue processes:
- Acetylcysteine inhibits the reaction [JAI-51 results in increased apoptotic process], in Brain, Cell Line, Tumor (PMID 24134853)
- JAI-51 results in increased apoptotic process, in Brain, Cell Line, Tumor (PMID 24134853)
- Acetylcysteine inhibits the reaction [JAI-51 results in increased reactive oxygen species metabolic process], in Brain, Cell Line, Tumor (PMID 24134853)
- JAI-51 results in increased reactive oxygen species metabolic process, in Brain, Cell Line, Tumor (PMID 24134853)
